Pathway figure: Central role of AP convertase in complement activation
Paper: The complotype: dictating risk for inflammation and infection. Claire L. Harris, et al. Trends Immunol. 2012 Oct;33(10-10):513-521. PMC3460238, F1b
Possible Homo sapiens genes, matched automatically to the figure's text: C1QA, CD46, MBP, C6, CR1, C9, C8B, C1QC, CD59, C4BPA, CP, C5, C1QB, C8G, C8A, C7, CD55, C1S, C3, C1R

Caption: Central role of AP convertase in complement activation. Complement tickover occurs through hydrolysis of the C3 thioester, or cleavage of C3 to C3b by plasma proteases. Fluid phase production of either molecule results in formation of the AP C3 convertase, C3bBb, and production of further C3b which either binds a surface or remains fluid phase. Each newly produced C3b can in turn form a convertase, which cleaves C3, resulting in exponential production of C3b. This self-propagation, referred to as the ‘amplification loop’ and indicated here in red, is responsible for amplifying a small trigger to yield large responses. C3b formed through any activation pathway feeds into the amplification loop. Binding of C3b to C3 convertase creates C5 convertase; cleavage of C5 and generation of C5b marks the start of the terminal pathway. C6 and C7 bind C5b to form C5b67, which is released from convertase, binds membrane and incorporates C8 and multiple C9 molecules to form the MAC. Self tissues are protected from accidental complement damage by regulatory proteins present in plasma and on membranes, indicated by maroon boxes. Note the abundance of regulators which control the amplification loop and C3 convertases.
